Organism: Pseudomonas aeruginosa PAO1
Location: Cytoplasmic
General function: regulation of transcription, DNA-templated
Specific function: sequence-specific DNA binding transcription factor activity

Protein: probable transcriptional regulator (PA0816)